3-Isopropylbut-3-enoyl-CoA (cpd08746) in ModelSEED biochemistry

formula C28H42N7O17P3S, charge -4, mass 874.0; SMILES C=C(CC(=O)SCCNC(=O)CCNC(=O)[C@H](O)C(C)(C)COP(=O)([O-])OP(=O)([O-])OC[C@H]1O[C@@H](n2cnc3c(N)ncnc32)[C@H](O)[C@@H]1OP(=O)([O-])[O-])C(C)C; InChIKey WVYOQRLDVNRMEW-SVHODSNWSA-J

KEGG C11949

Formed in:
- CoA + 2,6-Dimethyl-5-methylene-3-oxo-heptanoyl-CoA <=> Propionyl-CoA + 3-Isopropylbut-3-enoyl-CoA (rxn04277, EC 2.3.1.-)
Consumed in:
- H2O + 3-Isopropylbut-3-enoyl-CoA => CoA + H+ + 3-Isopropylbut-3-enoic acid (rxn04278, EC 3.1.2.-)